MNXR149905: glycoprotein-phosphatidylinositol phosphatidohydrolase

Reaction: D-Glucosaminylphosphatidylinositol + H2O = 1,2-diacyl-sn-glycerol 3-phosphate + H(+) + 6-(alpha-D-glucosaminyl)-1D-myo-inositol
Mass and charge balanced.
Compounds:
- D-Glucosaminylphosphatidylinositol (MNXM1103957; seedM:cpd12500), C17H28NO17P*2, charge 0, SMILES [*]C(=O)OC[C@H](COP(=O)([O-])O[C@@H]1[C@H](O)[C@H](O)[C@@H](O)[C@H](O)[C@H]1O[C@H]1O[C@H](CO)[C@@H](O)[C@H](O)[C@H]1[NH3+])OC([*])=O
- H2O (WATER; mnx:WATER), H2O, charge 0, SMILES [H]O[H]
- 1,2-diacyl-sn-glycerol 3-phosphate (MNXM1107828; seedM:cpd11422), C5H5O8P*2, charge -2, SMILES [*]C(=O)OCC(COP(=O)([O-])[O-])OC([*])=O
- H(+) (MNXM1; mnx:PROTON), H, charge 1, SMILES [H+]
- 6-(alpha-D-glucosaminyl)-1D-myo-inositol (MNXM4408; chebi:58700), C12H24NO10, charge 1, SMILES [NH3+][C@H]1[C@@H](O[C@H]2[C@H](O)[C@H](O)[C@H](O)[C@@H](O)[C@@H]2O)O[C@H](CO)[C@@H](O)[C@@H]1O
EC numbers: 3.1.4.50 (glycosylphosphatidylinositol phospholipase D)

The same reaction in each source database:
- ModelSEED rxn07269 (glycoprotein-phosphatidylinositol phosphatidohydrolase; R07398): H2O + D-Glucosaminylphosphatidylinositol = H+ + 6-(alpha-D-Glucosaminyl)-1D-myo-inositol + 1,2-diacyl-sn-glycerol 3-phosphate
